An enzyme

Reaction:
ATP + [low-density-lipoprotein receptor]-L-serine = ADP + [low-density-lipoprotein receptor]-O-phospho-L-serine

Reactions in KEGG:
ATP + Low-density lipoprotein L-serine <=> ADP + Low-density lipoprotein O-phospho-L-serine (R04403)

Substrates:
ATP; [low-density-lipoprotein receptor]-L-serine

Products:
ADP; [low-density-lipoprotein receptor]-O-phospho-L-serine

The enzyme described above: low-density-lipoprotein receptor kinase
EC 2.7.11.29
Class: Transferases > Transferring phosphorus-containing groups > Protein-serine/threonine kinases
Systematic name: ATP:[low-density-lipoprotein receptor]-L-serine O-phosphotransferase
Also called: ATP:low-density-lipoprotein-L-serine O-phosphotransferase; LDL receptor kinase; [low-density-lipoprotein] kinase; low-density lipoprotein kinase; low-density-lipoprotein receptor kinase (phosphorylating); STK7

Comment:
Phosphorylates the last serine residue (Ser-833) in the cytoplasmic domain of the low-density lipoprotein receptor from bovine adrenal cortex. Casein can also act as a substrate but with lower affinity. GTP can act instead of ATP.

History:
EC 2.7.11.29 created 1990 as EC 2.7.1.131, transferred 2005 to EC 2.7.11.29

References:
Kishimoto A et al. Phosphorylation of serine 833 in cytoplasmic domain of low density lipoprotein receptor by a high molecular weight enzyme resembling casein kinase II. J Biol Chem 262:1344-51 (1987) PMID:3100530
Kishimoto A et al. Purification of catalytic subunit of low density lipoprotein receptor kinase and identification of heat-stable activator protein. J Biol Chem 262:9367-73 (1987) PMID:3597414
